TOMM34 (translocase of outer mitochondrial membrane 34)
Signalling relations curated in SPIKE. Organism: Homo sapiens.

- Interacts with: IKBKE (Y2H) [PMID 17145710, 17353931]; HSP90AA1 (IP) [PMID 16189514]